Wnt, Activin, and BMP Signaling Regulate Distinct Stages in the Developmental Pathway from Embryonic Stem Cells to Blood
Wnt, Activin, and BMP Signaling Regulate Distinct Stages in the Developmental Pathway from Embryonic Stem Cells to Blood. M. Cristina Nostro, et al. Cell Stem Cell. ;2(1):60-71. PMC2533280, Figure 6

. Schematic Representation of Hematopoietic Development during ES Cell Differentiation Summarizing the Role of the Different Signaling Pathways Identified in This Study.

Text mining of the figure suggests these Homo sapiens genes: NODAL, BMP15, BMP2, WNT3A, GDF3, INHBA, BMP8B, WNT3, WNT5B, INHBB, GDF5, GDF7, GDF1, BMP5, WNT8B, BMP1, WNT16, WNT6, BMP6, BMP7, WNT10A, WNT11, BMP10, BMP8A, WNT5A, WNT9B, BMP3, BMP4, GDF6, WNT10B, WNT7B, WNT7A, WNT2, WNT9A, WNT4, GDF2, WNT8A, WNT1, WNT2B
